Bhalla2004_MAPK_network_2003 (BioModels MODEL9081220742) (part 3 of 4)

Publication: PMID 15298883

85. PKC_minus_active_slash_PKC_minus_act_minus_GEF_2: PKC_minus_active_slash_PKC_minus_act_minus_GEF_slash_PKC_minus_act_minus_GEF_cplx [geometry] => Ras_slash_GEF_star_ [geometry] + PKC_minus_active [geometry]
   rate = k3 * PKC_minus_active_slash_PKC_minus_act_minus_GEF_slash_PKC_minus_act_minus_GEF_cplx
   with k3 = 4e-12 litre second^-1
86. PKC_minus_active_slash_PKC_minus_phosph_minus_neurogranin_1: CaM_slash_neurogranin [geometry] + PKC_minus_active [geometry] <=> PKC_minus_active_slash_PKC_minus_phosph_minus_neurogranin_slash_PKC_minus_phosph_minus_neurogranin_cplx [geometry]
   rate = k1 * CaM_slash_neurogranin * PKC_minus_active - k2 * PKC_minus_active_slash_PKC_minus_phosph_minus_neurogranin_slash_PKC_minus_phosph_minus_neurogranin_cplx
   with k1 = 1.02e-13 litre^2 10^-6 mole^-1 second^-1, k2 = 2.34e-12 litre second^-1
   Rates from Huang et al ABB 305:2 570-580 1993
87. PKC_minus_active_slash_PKC_minus_phosph_minus_neurogranin_2: PKC_minus_active_slash_PKC_minus_phosph_minus_neurogranin_slash_PKC_minus_phosph_minus_neurogranin_cplx [geometry] => CaM_slash_neurogranin_star_ [geometry] + PKC_minus_active [geometry]
   rate = k3 * PKC_minus_active_slash_PKC_minus_phosph_minus_neurogranin_slash_PKC_minus_phosph_minus_neurogranin_cplx
   with k3 = 5.8e-13 litre second^-1
88. PKC_minus_active_slash_PKC_minus_phosph_minus_ng_minus_CaM_1: CaM_slash_neurogranin_minus_CaM [geometry] + PKC_minus_active [geometry] <=> PKC_minus_active_slash_PKC_minus_phosph_minus_ng_minus_CaM_slash_PKC_minus_phosph_minus_ng_minus_CaM_cplx [geometry]
   rate = k1 * CaM_slash_neurogranin_minus_CaM * PKC_minus_active - k2 * PKC_minus_active_slash_PKC_minus_phosph_minus_ng_minus_CaM_slash_PKC_minus_phosph_minus_ng_minus_CaM_cplx
   with k1 = 6.12e-14 litre^2 10^-6 mole^-1 second^-1, k2 = 1.4e-12 litre second^-1
   Rates are 60% those of PKC-phosph-neurogranin. See Huang et al ABB 305:2 570-580 1993
89. PKC_minus_active_slash_PKC_minus_phosph_minus_ng_minus_CaM_2: PKC_minus_active_slash_PKC_minus_phosph_minus_ng_minus_CaM_slash_PKC_minus_phosph_minus_ng_minus_CaM_cplx [geometry] => CaM_slash_CaM [geometry] + CaM_slash_neurogranin_star_ [geometry] + PKC_minus_active [geometry]
   rate = k3 * PKC_minus_active_slash_PKC_minus_phosph_minus_ng_minus_CaM_slash_PKC_minus_phosph_minus_ng_minus_CaM_cplx
   with k3 = 3.5e-13 litre second^-1
90. PKC_minus_active_slash_phosph_minus_AC2_1: AC_slash_AC2 [geometry] + PKC_minus_active [geometry] <=> PKC_minus_active_slash_phosph_minus_AC2_slash_phosph_minus_AC2_cplx [geometry]
   rate = k1 * AC_slash_AC2 * PKC_minus_active - k2 * PKC_minus_active_slash_phosph_minus_AC2_slash_phosph_minus_AC2_cplx
   with k1 = 6e-13 litre^2 10^-6 mole^-1 second^-1, k2 = 1.6e-11 litre second^-1
   Phorbol esters have little effect on AC1 or on the Gs-stimulation of AC2. So in this model we are only dealing with the increase in basal activation of AC2 induced by PKC k1 = 1.66e-6 k2 = 16 k3 =4
91. PKC_minus_active_slash_phosph_minus_AC2_2: PKC_minus_active_slash_phosph_minus_AC2_slash_phosph_minus_AC2_cplx [geometry] => AC_slash_AC2_star_ [geometry] + PKC_minus_active [geometry]
   rate = k3 * PKC_minus_active_slash_phosph_minus_AC2_slash_phosph_minus_AC2_cplx
   with k3 = 4e-12 litre second^-1
92. PLA2_slash_PLA2_minus_Ca_star__slash_kenz_1: PLA2_slash_APC [geometry] + PLA2_slash_PLA2_minus_Ca_star_ [geometry] <=> PLA2_slash_PLA2_minus_Ca_star__slash_kenz_slash_kenz_cplx [geometry]
   rate = k1 * PLA2_slash_APC * PLA2_slash_PLA2_minus_Ca_star_ - k2 * PLA2_slash_PLA2_minus_Ca_star__slash_kenz_slash_kenz_cplx
   with k1 = 1.35e-12 litre^2 10^-6 mole^-1 second^-1, k2 = 2.16e-11 litre second^-1
   10 x raise oct22 12 x oct 24, set k2 = 4 * k3
93. PLA2_slash_PLA2_minus_Ca_star__slash_kenz_2: PLA2_slash_PLA2_minus_Ca_star__slash_kenz_slash_kenz_cplx [geometry] => AA [geometry] + PLA2_slash_PLA2_minus_Ca_star_ [geometry]
   rate = k3 * PLA2_slash_PLA2_minus_Ca_star__slash_kenz_slash_kenz_cplx
   with k3 = 5.4e-12 litre second^-1
94. PLA2_slash_PIP2_minus_PLA2_star__slash_kenz_1: PLA2_slash_APC [geometry] + PLA2_slash_PIP2_minus_PLA2_star_ [geometry] <=> PLA2_slash_PIP2_minus_PLA2_star__slash_kenz_slash_kenz_cplx [geometry]
   rate = k1 * PLA2_slash_APC * PLA2_slash_PIP2_minus_PLA2_star_ - k2 * PLA2_slash_PIP2_minus_PLA2_star__slash_kenz_slash_kenz_cplx
   with k1 = 2.76e-12 litre^2 10^-6 mole^-1 second^-1, k2 = 4.416e-11 litre second^-1
   10 X raise oct 22 12 X further raise oct 24 to allow for correct conc of enzyme
95. PLA2_slash_PIP2_minus_PLA2_star__slash_kenz_2: PLA2_slash_PIP2_minus_PLA2_star__slash_kenz_slash_kenz_cplx [geometry] => AA [geometry] + PLA2_slash_PIP2_minus_PLA2_star_ [geometry]
   rate = k3 * PLA2_slash_PIP2_minus_PLA2_star__slash_kenz_slash_kenz_cplx
   with k3 = 1.104e-11 litre second^-1
96. PLA2_slash_PIP2_minus_Ca_minus_PLA2_star__slash_kenz_1: PLA2_slash_APC [geometry] + PLA2_slash_PIP2_minus_Ca_minus_PLA2_star_ [geometry] <=> PLA2_slash_PIP2_minus_Ca_minus_PLA2_star__slash_kenz_slash_kenz_cplx [geometry]
   rate = k1 * PLA2_slash_APC * PLA2_slash_PIP2_minus_Ca_minus_PLA2_star_ - k2 * PLA2_slash_PIP2_minus_Ca_minus_PLA2_star__slash_kenz_slash_kenz_cplx
   with k1 = 9e-12 litre^2 10^-6 mole^-1 second^-1, k2 = 1.44e-10 litre second^-1
   10 x raise oct 22 12 x and rescale for k2 = 4 * k3 convention oct 24 Increase further to get the match to expt, which was spoilt due to large accumulation of PLA2 in the enzyme complexed forms. Lets raise k3, leaving the others at k1 = 1.5e-5 and k2 = 144 since they are large already.
97. PLA2_slash_PIP2_minus_Ca_minus_PLA2_star__slash_kenz_2: PLA2_slash_PIP2_minus_Ca_minus_PLA2_star__slash_kenz_slash_kenz_cplx [geometry] => AA [geometry] + PLA2_slash_PIP2_minus_Ca_minus_PLA2_star_ [geometry]
   rate = k3 * PLA2_slash_PIP2_minus_Ca_minus_PLA2_star__slash_kenz_slash_kenz_cplx
   with k3 = 3.6e-11 litre second^-1
98. PLA2_slash_DAG_minus_Ca_minus_PLA2_star__slash_kenz_1: PLA2_slash_APC [geometry] + PLA2_slash_DAG_minus_Ca_minus_PLA2_star_ [geometry] <=> PLA2_slash_DAG_minus_Ca_minus_PLA2_star__slash_kenz_slash_kenz_cplx [geometry]
   rate = k1 * PLA2_slash_APC * PLA2_slash_DAG_minus_Ca_minus_PLA2_star_ - k2 * PLA2_slash_DAG_minus_Ca_minus_PLA2_star__slash_kenz_slash_kenz_cplx
   with k1 = 1.5e-11 litre^2 10^-6 mole^-1 second^-1, k2 = 2.4e-10 litre second^-1
   10 X raise oct 22 12 X raise oct 24 + conversion to k2 =4 * k3
99. PLA2_slash_DAG_minus_Ca_minus_PLA2_star__slash_kenz_2: PLA2_slash_DAG_minus_Ca_minus_PLA2_star__slash_kenz_slash_kenz_cplx [geometry] => AA [geometry] + PLA2_slash_DAG_minus_Ca_minus_PLA2_star_ [geometry]
   rate = k3 * PLA2_slash_DAG_minus_Ca_minus_PLA2_star__slash_kenz_slash_kenz_cplx
   with k3 = 6e-11 litre second^-1
100. PLA2_slash_PLA2_star__minus_Ca_slash_kenz_1: PLA2_slash_APC [geometry] + PLA2_slash_PLA2_star__minus_Ca [geometry] <=> PLA2_slash_PLA2_star__minus_Ca_slash_kenz_slash_kenz_cplx [geometry]
   rate = k1 * PLA2_slash_APC * PLA2_slash_PLA2_star__minus_Ca - k2 * PLA2_slash_PLA2_star__minus_Ca_slash_kenz_slash_kenz_cplx
   with k1 = 3e-11 litre^2 10^-6 mole^-1 second^-1, k2 = 4.8e-10 litre second^-1
   This form should be 3 to 6 times as fast as the Ca-only form. I have scaled by 4x which seems to give a 5x rise. 10x raise Oct 22 12 x oct 24, changed k2 = 4 * k3
101. PLA2_slash_PLA2_star__minus_Ca_slash_kenz_2: PLA2_slash_PLA2_star__minus_Ca_slash_kenz_slash_kenz_cplx [geometry] => AA [geometry] + PLA2_slash_PLA2_star__minus_Ca [geometry]
   rate = k3 * PLA2_slash_PLA2_star__minus_Ca_slash_kenz_slash_kenz_cplx
   with k3 = 1.2e-10 litre second^-1
102. MAPK_star__slash_MAPK_star__1: PLA2_slash_PLA2_minus_cytosolic [geometry] + MAPK_star_ [geometry] <=> MAPK_star__slash_MAPK_star__slash_MAPK_star__cplx [geometry]
   rate = k1 * PLA2_slash_PLA2_minus_cytosolic * MAPK_star_ - k2 * MAPK_star__slash_MAPK_star__slash_MAPK_star__cplx
   with k1 = 3.9e-12 litre^2 10^-6 mole^-1 second^-1, k2 = 8e-11 litre second^-1
   Km = 25uM @ 50 uM ATP and 1mg/ml MBP (huge XS of substrate) Vmax = 4124 pmol/min/ml at a conc of 125 pmol/ml of enz, so: k3 = .5/sec (rate limiting) k1 = (k2 + k3)/Km = (.5 + 0)/(25*6e5) = 2e-8 (#/cell)^-1 #s from Sanghera et al JBC 265 pp 52 , 1990. From Nemenoff et al JBC 268(3):1960-1964 - using Sanghera\'s 1e-4 ratio of MAPK to protein, we get k3 = 7/sec from 1000 pmol/min/mg fig 5
103. MAPK_star__slash_MAPK_star__2: MAPK_star__slash_MAPK_star__slash_MAPK_star__cplx [geometry] => PLA2_slash_PLA2_star_ [geometry] + MAPK_star_ [geometry]
   rate = k3 * MAPK_star__slash_MAPK_star__slash_MAPK_star__cplx
   with k3 = 2e-11 litre second^-1
104. MAPK_star__slash_MAPK_star__minus_feedback_1: MAPK_slash_craf_minus_1_star_ [geometry] + MAPK_star_ [geometry] <=> MAPK_star__slash_MAPK_star__minus_feedback_slash_MAPK_star__minus_feedback_cplx [geometry]
   rate = k1 * MAPK_slash_craf_minus_1_star_ * MAPK_star_ - k2 * MAPK_star__slash_MAPK_star__minus_feedback_slash_MAPK_star__minus_feedback_cplx
   with k1 = 1.95e-12 litre^2 10^-6 mole^-1 second^-1, k2 = 4e-11 litre second^-1
   Ueki et al JBC 269(22):15756-15761 show the presence of this step, but not the rate consts, which are derived from Sanghera et al JBC 265(1):52-57, 1990, see the deriv in the MAPK* notes.
105. MAPK_star__slash_MAPK_star__minus_feedback_2: MAPK_star__slash_MAPK_star__minus_feedback_slash_MAPK_star__minus_feedback_cplx [geometry] => MAPK_slash_craf_minus_1_star__star_ [geometry] + MAPK_star_ [geometry]
   rate = k3 * MAPK_star__slash_MAPK_star__minus_feedback_slash_MAPK_star__minus_feedback_cplx
   with k3 = 1e-11 litre second^-1
106. MAPK_star__slash_phosph_Sos_1: Sos_slash_Sos [geometry] + MAPK_star_ [geometry] <=> MAPK_star__slash_phosph_Sos_slash_phosph_Sos_cplx [geometry]
   rate = k1 * Sos_slash_Sos * MAPK_star_ - k2 * MAPK_star__slash_phosph_Sos_slash_phosph_Sos_cplx
   with k1 = 1.95e-11 litre^2 10^-6 mole^-1 second^-1, k2 = 4e-11 litre second^-1
   See Porfiri and McCormick JBC 271:10 pp5871 1996 for the existence of this step. We\'ll take the rates from the ones used for the phosph of Raf by MAPK. Sep 17 1997: The transient activation curve matches better with k1 up by 10 x.
107. MAPK_star__slash_phosph_Sos_2: MAPK_star__slash_phosph_Sos_slash_phosph_Sos_cplx [geometry] => Sos_slash_Sos_star_ [geometry] + MAPK_star_ [geometry]
   rate = k3 * MAPK_star__slash_phosph_Sos_slash_phosph_Sos_cplx
   with k3 = 1e-11 litre second^-1
108. PLCbeta_slash_PLC_minus_Ca_slash_PLC_minus_Ca_1: PIP2 [geometry] + PLCbeta_slash_PLC_minus_Ca [geometry] <=> PLCbeta_slash_PLC_minus_Ca_slash_PLC_minus_Ca_slash_PLC_minus_Ca_cplx [geometry]
   rate = k1 * PIP2 * PLCbeta_slash_PLC_minus_Ca - k2 * PLCbeta_slash_PLC_minus_Ca_slash_PLC_minus_Ca_slash_PLC_minus_Ca_cplx
   with k1 = 2.52e-12 litre^2 10^-6 mole^-1 second^-1, k2 = 4e-11 litre second^-1
   From Sternweis et al Phil Trans R Soc Lond 1992, also matched by Homma et al. k1 = 1.5e-5, now 4.2e-6 k2 = 70/sec; now 40/sec k3 = 17.5/sec; now 10/sec Note that the wording in Sternweis et al is ambiguous re the Km.
109. PLCbeta_slash_PLC_minus_Ca_slash_PLC_minus_Ca_2: PLCbeta_slash_PLC_minus_Ca_slash_PLC_minus_Ca_slash_PLC_minus_Ca_cplx [geometry] => DAG [geometry] + IP3 [geometry] + PLCbeta_slash_PLC_minus_Ca [geometry]
   rate = k3 * PLCbeta_slash_PLC_minus_Ca_slash_PLC_minus_Ca_slash_PLC_minus_Ca_cplx
   with k3 = 1e-11 litre second^-1
110. PLCbeta_slash_PLC_minus_Ca_minus_Gq_slash_PLCb_minus_Ca_minus_Gq_1: PIP2 [geometry] + PLCbeta_slash_PLC_minus_Ca_minus_Gq [geometry] <=> PLCbeta_slash_PLC_minus_Ca_minus_Gq_slash_PLCb_minus_Ca_minus_Gq_slash_PLCb_minus_Ca_minus_Gq_cplx [geometry]
   rate = k1 * PIP2 * PLCbeta_slash_PLC_minus_Ca_minus_Gq - k2 * PLCbeta_slash_PLC_minus_Ca_minus_Gq_slash_PLCb_minus_Ca_minus_Gq_slash_PLCb_minus_Ca_minus_Gq_cplx
   with k1 = 4.8e-11 litre^2 10^-6 mole^-1 second^-1, k2 = 1.92e-10 litre second^-1
   From Sternweis et al, Phil Trans R Soc Lond 1992, and the values from other refs eg Homma et al JBC 263(14) pp6592 1988 match. k1 = 5e-5/sec k2 = 240/sec; now 120/sec k3 = 60/sec; now 30/sec Note that the wording in Sternweis et al is ambiguous wr. to the Km for Gq vs non-Gq states of PLC. K1 is still a bit too low. Raise to 7e-5 9 Jun 1996: k1 was 0.0002, changed to 5e-5
111. PLCbeta_slash_PLC_minus_Ca_minus_Gq_slash_PLCb_minus_Ca_minus_Gq_2: PLCbeta_slash_PLC_minus_Ca_minus_Gq_slash_PLCb_minus_Ca_minus_Gq_slash_PLCb_minus_Ca_minus_Gq_cplx [geometry] => DAG [geometry] + IP3 [geometry] + PLCbeta_slash_PLC_minus_Ca_minus_Gq [geometry]
   rate = k3 * PLCbeta_slash_PLC_minus_Ca_minus_Gq_slash_PLCb_minus_Ca_minus_Gq_slash_PLCb_minus_Ca_minus_Gq_cplx
   with k3 = 4.8e-11 litre second^-1
112. MAPK_slash_MAPKK_star__slash_MAPKKtyr_1: MAPK_slash_MAPK [geometry] + MAPK_slash_MAPKK_star_ [geometry] <=> MAPK_slash_MAPKK_star__slash_MAPKKtyr_slash_MAPKKtyr_cplx [geometry]
   rate = k1 * MAPK_slash_MAPK * MAPK_slash_MAPKK_star_ - k2 * MAPK_slash_MAPKK_star__slash_MAPKKtyr_slash_MAPKKtyr_cplx
   with k1 = 1.62e-11 litre^2 10^-6 mole^-1 second^-1, k2 = 6e-13 litre second^-1
   The actual MAPKK is 2 forms from Seger et al JBC 267:20 14373(1992) Vmax = 150nmol/min/mg From Haystead et al FEBS 306(1):17-22 we get Km=46.6nM for at least one of the phosphs. Putting these together: k3=0.15/sec, scale to get k2=0.6. k1=0.75/46.6nM=2.7e-5
113. MAPK_slash_MAPKK_star__slash_MAPKKtyr_2: MAPK_slash_MAPKK_star__slash_MAPKKtyr_slash_MAPKKtyr_cplx [geometry] => MAPK_slash_MAPK_minus_tyr [geometry] + MAPK_slash_MAPKK_star_ [geometry]
   rate = k3 * MAPK_slash_MAPKK_star__slash_MAPKKtyr_slash_MAPKKtyr_cplx
   with k3 = 1.5e-13 litre second^-1
114. MAPK_slash_MAPKK_star__slash_MAPKKthr_1: MAPK_slash_MAPK_minus_tyr [geometry] + MAPK_slash_MAPKK_star_ [geometry] <=> MAPK_slash_MAPKK_star__slash_MAPKKthr_slash_MAPKKthr_cplx [geometry]
   rate = k1 * MAPK_slash_MAPK_minus_tyr * MAPK_slash_MAPKK_star_ - k2 * MAPK_slash_MAPKK_star__slash_MAPKKthr_slash_MAPKKthr_cplx
   with k1 = 1.62e-11 litre^2 10^-6 mole^-1 second^-1, k2 = 6e-13 litre second^-1
   Rate consts same as for MAPKKtyr.
115. MAPK_slash_MAPKK_star__slash_MAPKKthr_2: MAPK_slash_MAPKK_star__slash_MAPKKthr_slash_MAPKKthr_cplx [geometry] => MAPK_star_ [geometry] + MAPK_slash_MAPKK_star_ [geometry]
   rate = k3 * MAPK_slash_MAPKK_star__slash_MAPKKthr_slash_MAPKKthr_cplx
   with k3 = 1.5e-13 litre second^-1
116. MAPK_slash_Raf_minus_GTP_minus_Ras_star__slash_Raf_minus_GTP_minus_Ras_star__dot_1_1: MAPK_slash_MAPKK [geometry] + MAPK_slash_Raf_minus_GTP_minus_Ras_star_ [geometry] <=> MAPK_slash_Raf_minus_GTP_minus_Ras_star__slash_Raf_minus_GTP_minus_Ras_star__dot_1_slash_Raf_minus_GTP_minus_Ras_star__dot_1_cplx [geometry]
   rate = k1 * MAPK_slash_MAPKK * MAPK_slash_Raf_minus_GTP_minus_Ras_star_ - k2 * MAPK_slash_Raf_minus_GTP_minus_Ras_star__slash_Raf_minus_GTP_minus_Ras_star__dot_1_slash_Raf_minus_GTP_minus_Ras_star__dot_1_cplx
   with k1 = 3.3e-12 litre^2 10^-6 mole^-1 second^-1, k2 = 4.2e-13 litre second^-1
   Kinetics are the same as for the craf-1* activity, ie., k1=1.1e-6, k2=.42, k3 =0.105 These are based on Force et al PNAS USA 91 1270-1274 1994. These parms cannot reach the observed 4X stim of MAPK. So lets increase the affinity, ie, raise k1 10X to 1.1e-5 Lets take it back down to where it was. Back up to 5X: 5.5e-6
117. MAPK_slash_Raf_minus_GTP_minus_Ras_star__slash_Raf_minus_GTP_minus_Ras_star__dot_1_2: MAPK_slash_Raf_minus_GTP_minus_Ras_star__slash_Raf_minus_GTP_minus_Ras_star__dot_1_slash_Raf_minus_GTP_minus_Ras_star__dot_1_cplx [geometry] => MAPK_slash_MAPKK_minus_ser [geometry] + MAPK_slash_Raf_minus_GTP_minus_Ras_star_ [geometry]
   rate = k3 * MAPK_slash_Raf_minus_GTP_minus_Ras_star__slash_Raf_minus_GTP_minus_Ras_star__dot_1_slash_Raf_minus_GTP_minus_Ras_star__dot_1_cplx
   with k3 = 1.05e-13 litre second^-1
118. MAPK_slash_Raf_minus_GTP_minus_Ras_star__slash_Raf_minus_GTP_minus_Ras_star__dot_2_1: MAPK_slash_MAPKK_minus_ser [geometry] + MAPK_slash_Raf_minus_GTP_minus_Ras_star_ [geometry] <=> MAPK_slash_Raf_minus_GTP_minus_Ras_star__slash_Raf_minus_GTP_minus_Ras_star__dot_2_slash_Raf_minus_GTP_minus_Ras_star__dot_2_cplx [geometry]
   rate = k1 * MAPK_slash_MAPKK_minus_ser * MAPK_slash_Raf_minus_GTP_minus_Ras_star_ - k2 * MAPK_slash_Raf_minus_GTP_minus_Ras_star__slash_Raf_minus_GTP_minus_Ras_star__dot_2_slash_Raf_minus_GTP_minus_Ras_star__dot_2_cplx
   with k1 = 3.3e-12 litre^2 10^-6 mole^-1 second^-1, k2 = 4.2e-13 litre second^-1
   Same kinetics as other c-raf activated forms. See Force et al PNAS 91 1270-1274 1994. k1 = 1.1e-6, k2 = .42, k3 = 1.05 raise k1 to 5.5e-6
119. MAPK_slash_Raf_minus_GTP_minus_Ras_star__slash_Raf_minus_GTP_minus_Ras_star__dot_2_2: MAPK_slash_Raf_minus_GTP_minus_Ras_star__slash_Raf_minus_GTP_minus_Ras_star__dot_2_slash_Raf_minus_GTP_minus_Ras_star__dot_2_cplx [geometry] => MAPK_slash_MAPKK_star_ [geometry] + MAPK_slash_Raf_minus_GTP_minus_Ras_star_ [geometry]
   rate = k3 * MAPK_slash_Raf_minus_GTP_minus_Ras_star__slash_Raf_minus_GTP_minus_Ras_star__dot_2_slash_Raf_minus_GTP_minus_Ras_star__dot_2_cplx
   with k3 = 1.05e-13 litre second^-1
120. MKP_minus_1_slash_MKP1_minus_tyr_minus_deph_1: MAPK_slash_MAPK_minus_tyr [geometry] + MKP_minus_1 [geometry] <=> MKP_minus_1_slash_MKP1_minus_tyr_minus_deph_slash_MKP1_minus_tyr_minus_deph_cplx [geometry]
   rate = k1 * MAPK_slash_MAPK_minus_tyr * MKP_minus_1 - k2 * MKP_minus_1_slash_MKP1_minus_tyr_minus_deph_slash_MKP1_minus_tyr_minus_deph_cplx
   with k1 = 7.5e-11 litre^2 10^-6 mole^-1 second^-1, k2 = 4e-12 litre second^-1
   The original kinetics have been modified to obey the k2 = 4 * k3 rule, while keeping kcat and Km fixed. As noted in the NOTES, the only constraining data point is the time course of MAPK dephosphorylation, which this model satisfies. It would be nice to have more accurate estimates of rate consts and MKP-1 levels from the literature. Effective Km : 67 nM kcat = 1.43 umol/min/mg
121. MKP_minus_1_slash_MKP1_minus_tyr_minus_deph_2: MKP_minus_1_slash_MKP1_minus_tyr_minus_deph_slash_MKP1_minus_tyr_minus_deph_cplx [geometry] => MAPK_slash_MAPK [geometry] + MKP_minus_1 [geometry]
   rate = k3 * MKP_minus_1_slash_MKP1_minus_tyr_minus_deph_slash_MKP1_minus_tyr_minus_deph_cplx
   with k3 = 1e-12 litre second^-1
122. MKP_minus_1_slash_MKP1_minus_thr_minus_deph_1: MAPK_star_ [geometry] + MKP_minus_1 [geometry] <=> MKP_minus_1_slash_MKP1_minus_thr_minus_deph_slash_MKP1_minus_thr_minus_deph_cplx [geometry]
   rate = k1 * MAPK_star_ * MKP_minus_1 - k2 * MKP_minus_1_slash_MKP1_minus_thr_minus_deph_slash_MKP1_minus_thr_minus_deph_cplx
   with k1 = 7.5e-11 litre^2 10^-6 mole^-1 second^-1, k2 = 4e-12 litre second^-1
   See MKP1-tyr-deph
123. MKP_minus_1_slash_MKP1_minus_thr_minus_deph_2: MKP_minus_1_slash_MKP1_minus_thr_minus_deph_slash_MKP1_minus_thr_minus_deph_cplx [geometry] => MAPK_slash_MAPK_minus_tyr [geometry] + MKP_minus_1 [geometry]
   rate = k3 * MKP_minus_1_slash_MKP1_minus_thr_minus_deph_slash_MKP1_minus_thr_minus_deph_cplx
   with k3 = 1e-12 litre second^-1
124. PPhosphatase2A_slash_craf_minus_deph_1: MAPK_slash_craf_minus_1_star_ [geometry] + PPhosphatase2A [geometry] <=> PPhosphatase2A_slash_craf_minus_deph_slash_craf_minus_deph_cplx [geometry]
   rate = k1 * MAPK_slash_craf_minus_1_star_ * PPhosphatase2A - k2 * PPhosphatase2A_slash_craf_minus_deph_slash_craf_minus_deph_cplx
   with k1 = 1.98e-12 litre^2 10^-6 mole^-1 second^-1, k2 = 2.5e-11 litre second^-1
   See parent PPhosphatase2A for parms
125. PPhosphatase2A_slash_craf_minus_deph_2: PPhosphatase2A_slash_craf_minus_deph_slash_craf_minus_deph_cplx [geometry] => MAPK_slash_craf_minus_1 [geometry] + PPhosphatase2A [geometry]
   rate = k3 * PPhosphatase2A_slash_craf_minus_deph_slash_craf_minus_deph_cplx
   with k3 = 6e-12 litre second^-1
126. PPhosphatase2A_slash_MAPKK_minus_deph_1: MAPK_slash_MAPKK_star_ [geometry] + PPhosphatase2A [geometry] <=> PPhosphatase2A_slash_MAPKK_minus_deph_slash_MAPKK_minus_deph_cplx [geometry]
   rate = k1 * MAPK_slash_MAPKK_star_ * PPhosphatase2A - k2 * PPhosphatase2A_slash_MAPKK_minus_deph_slash_MAPKK_minus_deph_cplx
   with k1 = 1.98e-12 litre^2 10^-6 mole^-1 second^-1, k2 = 2.5e-11 litre second^-1
   See: Kyriakis et al Nature 358 pp 417-421 1992 Ahn et al Curr Op Cell Biol 4:992-999 1992 for this pathway. See parent PPhosphatase2A for parms.
127. PPhosphatase2A_slash_MAPKK_minus_deph_2: PPhosphatase2A_slash_MAPKK_minus_deph_slash_MAPKK_minus_deph_cplx [geometry] => MAPK_slash_MAPKK_minus_ser [geometry] + PPhosphatase2A [geometry]
   rate = k3 * PPhosphatase2A_slash_MAPKK_minus_deph_slash_MAPKK_minus_deph_cplx
   with k3 = 6e-12 litre second^-1
128. PPhosphatase2A_slash_MAPKK_minus_deph_minus_ser_1: MAPK_slash_MAPKK_minus_ser [geometry] + PPhosphatase2A [geometry] <=> PPhosphatase2A_slash_MAPKK_minus_deph_minus_ser_slash_MAPKK_minus_deph_minus_ser_cplx [geometry]
   rate = k1 * MAPK_slash_MAPKK_minus_ser * PPhosphatase2A - k2 * PPhosphatase2A_slash_MAPKK_minus_deph_minus_ser_slash_MAPKK_minus_deph_minus_ser_cplx
   with k1 = 1.98e-12 litre^2 10^-6 mole^-1 second^-1, k2 = 2.5e-11 litre second^-1
129. PPhosphatase2A_slash_MAPKK_minus_deph_minus_ser_2: PPhosphatase2A_slash_MAPKK_minus_deph_minus_ser_slash_MAPKK_minus_deph_minus_ser_cplx [geometry] => MAPK_slash_MAPKK [geometry] + PPhosphatase2A [geometry]
   rate = k3 * PPhosphatase2A_slash_MAPKK_minus_deph_minus_ser_slash_MAPKK_minus_deph_minus_ser_cplx
   with k3 = 6e-12 litre second^-1
130. PPhosphatase2A_slash_craf_star__star__minus_deph_1: MAPK_slash_craf_minus_1_star__star_ [geometry] + PPhosphatase2A [geometry] <=> PPhosphatase2A_slash_craf_star__star__minus_deph_slash_craf_star__star__minus_deph_cplx [geometry]
   rate = k1 * MAPK_slash_craf_minus_1_star__star_ * PPhosphatase2A - k2 * PPhosphatase2A_slash_craf_star__star__minus_deph_slash_craf_star__star__minus_deph_cplx
   with k1 = 1.98e-12 litre^2 10^-6 mole^-1 second^-1, k2 = 2.5e-11 litre second^-1
   Ueki et al JBC 269(22) pp 15756-15761 1994 show hyperphosphorylation of craf, so this is there to dephosphorylate it. Identity of phosphatase is not known to me, but it may be PP2A like the rest, so I have made it so.
131. PPhosphatase2A_slash_craf_star__star__minus_deph_2: PPhosphatase2A_slash_craf_star__star__minus_deph_slash_craf_star__star__minus_deph_cplx [geometry] => MAPK_slash_craf_minus_1_star_ [geometry] + PPhosphatase2A [geometry]
   rate = k3 * PPhosphatase2A_slash_craf_star__star__minus_deph_slash_craf_star__star__minus_deph_cplx
   with k3 = 6e-12 litre second^-1
132. Ras_slash_GEF_minus_Gprot_minus_bg_slash_GEF_minus_bg_act_minus_ras_1: Ras_slash_GDP_minus_Ras [geometry] + Ras_slash_GEF_minus_Gprot_minus_bg [geometry] <=> Ras_slash_GEF_minus_Gprot_minus_bg_slash_GEF_minus_bg_act_minus_ras_slash_GEF_minus_bg_act_minus_ras_cplx [geometry]
   rate = k1 * Ras_slash_GDP_minus_Ras * Ras_slash_GEF_minus_Gprot_minus_bg - k2 * Ras_slash_GEF_minus_Gprot_minus_bg_slash_GEF_minus_bg_act_minus_ras_slash_GEF_minus_bg_act_minus_ras_cplx
   with k1 = 1.98e-13 litre^2 10^-6 mole^-1 second^-1, k2 = 8e-14 litre second^-1
   Kinetics based on the activation of Gq by the receptor complex in the Gq model (in turn based on the Mahama and Linderman model) k1 = 2e-5, k2 = 1e-10, k3 = 10 (I do not know why they even bother with k2). Lets put k1 at 2e-6 to get a reasonable equilibrium More specific values from, eg.g: Orita et al JBC 268(34) 25542-25546 from rasGRF and smgGDS: k1=3.3e-7; k2 = 0.08, k3 = 0.02
133. Ras_slash_GEF_minus_Gprot_minus_bg_slash_GEF_minus_bg_act_minus_ras_2: Ras_slash_GEF_minus_Gprot_minus_bg_slash_GEF_minus_bg_act_minus_ras_slash_GEF_minus_bg_act_minus_ras_cplx [geometry] => Ras_slash_GTP_minus_Ras [geometry] + Ras_slash_GEF_minus_Gprot_minus_bg [geometry]
   rate = k3 * Ras_slash_GEF_minus_Gprot_minus_bg_slash_GEF_minus_bg_act_minus_ras_slash_GEF_minus_bg_act_minus_ras_cplx
   with k3 = 2e-14 litre second^-1
134. Ras_slash_GEF_star__slash_GEF_star__minus_act_minus_ras_1: Ras_slash_GDP_minus_Ras [geometry] + Ras_slash_GEF_star_ [geometry] <=> Ras_slash_GEF_star__slash_GEF_star__minus_act_minus_ras_slash_GEF_star__minus_act_minus_ras_cplx [geometry]
   rate = k1 * Ras_slash_GDP_minus_Ras * Ras_slash_GEF_star_ - k2 * Ras_slash_GEF_star__slash_GEF_star__minus_act_minus_ras_slash_GEF_star__minus_act_minus_ras_cplx
   with k1 = 1.98e-13 litre^2 10^-6 mole^-1 second^-1, k2 = 8e-14 litre second^-1
   Kinetics same as GEF-bg-act-ras
135. Ras_slash_GEF_star__slash_GEF_star__minus_act_minus_ras_2: Ras_slash_GEF_star__slash_GEF_star__minus_act_minus_ras_slash_GEF_star__minus_act_minus_ras_cplx [geometry] => Ras_slash_GTP_minus_Ras [geometry] + Ras_slash_GEF_star_ [geometry]
   rate = k3 * Ras_slash_GEF_star__slash_GEF_star__minus_act_minus_ras_slash_GEF_star__minus_act_minus_ras_cplx
   with k3 = 2e-14 litre second^-1
136. Ras_slash_GAP_slash_GAP_minus_inact_minus_ras_1: Ras_slash_GTP_minus_Ras [geometry] + Ras_slash_GAP [geometry] <=> Ras_slash_GAP_slash_GAP_minus_inact_minus_ras_slash_GAP_minus_inact_minus_ras_cplx [geometry]
   rate = k1 * Ras_slash_GTP_minus_Ras * Ras_slash_GAP - k2 * Ras_slash_GAP_slash_GAP_minus_inact_minus_ras_slash_GAP_minus_inact_minus_ras_cplx
   with k1 = 4.94856e-11 litre^2 10^-6 mole^-1 second^-1, k2 = 4e-11 litre second^-1
   From Eccleston et al JBC 268(36)pp27012-19 get Kd < 2uM, kcat - 10/sec From Martin et al Cell 63 843-849 1990 get Kd ~ 250 nM, kcat = 20/min I will go with the Eccleston figures as there are good error bars (10%). In general the values are reasonably close. k1 = 1.666e-3/sec, k2 = 1000/sec, k3 = 10/sec (note k3 is rate-limiting) 5 Nov 2002: Changed ratio term to 4 from 100. Now we have k1=8.25e-5; k2=40, k3=10. k3 is still rate-limiting.
137. Ras_slash_GAP_slash_GAP_minus_inact_minus_ras_2: Ras_slash_GAP_slash_GAP_minus_inact_minus_ras_slash_GAP_minus_inact_minus_ras_cplx [geometry] => Ras_slash_GDP_minus_Ras [geometry] + Ras_slash_GAP [geometry]
   rate = k3 * Ras_slash_GAP_slash_GAP_minus_inact_minus_ras_slash_GAP_minus_inact_minus_ras_cplx
   with k3 = 1e-11 litre second^-1
138. Ras_slash_CaM_minus_GEF_slash_CaM_minus_GEF_minus_act_minus_ras_1: Ras_slash_GDP_minus_Ras [geometry] + Ras_slash_CaM_minus_GEF [geometry] <=> Ras_slash_CaM_minus_GEF_slash_CaM_minus_GEF_minus_act_minus_ras_slash_CaM_minus_GEF_minus_act_minus_ras_cplx [geometry]
   rate = k1 * Ras_slash_GDP_minus_Ras * Ras_slash_CaM_minus_GEF - k2 * Ras_slash_CaM_minus_GEF_slash_CaM_minus_GEF_minus_act_minus_ras_slash_CaM_minus_GEF_minus_act_minus_ras_cplx
   with k1 = 1.98e-13 litre^2 10^-6 mole^-1 second^-1, k2 = 8e-14 litre second^-1
   Kinetics same as GEF-bg_act-ras
139. Ras_slash_CaM_minus_GEF_slash_CaM_minus_GEF_minus_act_minus_ras_2: Ras_slash_CaM_minus_GEF_slash_CaM_minus_GEF_minus_act_minus_ras_slash_CaM_minus_GEF_minus_act_minus_ras_cplx [geometry] => Ras_slash_GTP_minus_Ras [geometry] + Ras_slash_CaM_minus_GEF [geometry]
   rate = k3 * Ras_slash_CaM_minus_GEF_slash_CaM_minus_GEF_minus_act_minus_ras_slash_CaM_minus_GEF_minus_act_minus_ras_cplx
   with k3 = 2e-14 litre second^-1